Pathway figure: Metacore analysis reveals the top scored network of IL-6 pathway
Paper: Proteomic Profiling of Plasma and Brain Tissue from Alzheimer’s Disease Patients Reveals Candidate Network of Plasma Biomarkers. Mei Chen, et al. J Alzheimers Dis. ;76(1):349-368. PMC7457324, Fig. 3
Candidate Homo sapiens genes, from OCR of the figure and alias matching: A2M, APCS, HP, SAA2, JAK1, JAK2, APOH, STAT3

Caption: Metacore analysis reveals the top scored network of IL-6 pathway. Thick cyan lines indicate the fragments of canonical pathways. The acute-phase response containing IL-6 pathway was enriched.
